MNXR183765: reaction in the MetaNetX namespace

Reaction: 9-methylthiononanonitrile oxide + Flavin + H2O = (E)-9-(methylsulfanyl)nonanal oxime + Reduced flavin + O2
Not balanced or not checked.

The same reaction in each source database:
- ModelSEED rxn40952: O2 + 9-Methylthiononanaldoxime + Reduced flavin = H2O + 2 H+ + Flavin + 9-methylthiononanonitrile oxide
